5-hydroxytryptamine receptor 3B (gene HTR3B, UniProt O95264, HMDBP10857, locus 11q23.1); also called 5-HT3-B, 5-HT3B, Serotonin receptor 3B

Organism: Homo sapiens
Location: Cell membrane; Multi-pass membrane protein
General function: Involved in extracellular ligand-gated ion channel activity
Specific function: This is one of the several different receptors for 5- hydroxytryptamine (serotonin), a biogenic hormone that functions as a neurotransmitter, a hormone, and a mitogen. This receptor is a ligand-gated ion channel, which when activated causes fast, depolarizing responses. It is a cation-specific, but otherwise relatively nonselective, ion channel
Domains: Neur_chan_LBD (PF02931), Neur_chan_memb (PF02932)

Associated metabolites:
Serotonin; Ethanol (PMID 19270242)

Gene Ontology:
Component: cell part; integral to membrane; intrinsic to membrane; membrane part; postsynaptic membrane; membrane
Function: extracellular ligand-gated ion channel activity; serotonin receptor activity; ligand-gated ion channel activity; g-protein coupled amine receptor activity; g-protein coupled receptor activity; ion channel activity; ion transmembrane transporter activity; substrate-specific transmembrane transporter activity; transmembrane transporter activity; molecular transducer activity; signal transducer activity; transporter activity; transmembrane receptor activity; receptor activity
Process: establishment of localization; transport; ion transport

References:
PMID 14702039, PMID 9950429, PMID 10521471, PMID 12867984, PMID 17392525, PMID 15293096, PMID 16487942, PMID 17010535, PMID 15389765